SNX6 (sorting nexin 6)
Signalling relations curated in SPIKE. Organism: Homo sapiens.

Interacts with: TGFBR2 [PMID 11279102]; TGFBR1 [PMID 11279102]; TPT1 (IP) [PMID 16713569]; DISC1 (Y2H) [PMID 17145710]; ATP1A1 (IP) [PMID 16730713]; COIL (IP) [PMID 16713569]; SNX1 (IP) [PMID 16713569]; IFT54 (Y2H) [PMID 17145710]; TNPO1 (IP) [PMID 16713569]; CDC5L (IP) [PMID 16713569]; NDEL1 (Y2H) [PMID 17145710]; SNRPD2 (IP) [PMID 16713569]